Short- and Long-Lived Autoantibody-Secreting Cells in Autoimmune Neurological Disorders
Short- and Long-Lived Autoantibody-Secreting Cells in Autoimmune Neurological Disorders. C. Zografou, et al. Front Immunol. 2021;12:686466. PMC8248361, F1

Differentiation of B cells into short- and long-lived antibody-secreting cells. In the initial phase of the immune response to a T cell-dependent antigen, responding naïve B cells appear in the T cell zone of the lymph node (upper left), where their development and differentiation is facilitated by T cell-secreted cytokines. T helper type 2 (Th2) type cytokine secretion, such as IL-4, -10, and -13 favors the induction of an IgG4 response. B cells enter the extrafollicular pathway and undergo B cell receptor (BCR) activation by encountering antigens on follicular dendritic cells (FDCs), which they then present to T follicular helper (Tfh) cells through MHC-II. The extrafollicular pathway gives rise to (i) short-lived plasmablasts (SLPBs) that enter the periphery, and (ii) germinal center (GC)-independent memory B cells. In a second phase, activated B cells enter the GC dark zone, where they mutate (a process called somatic hypermutation) and clonally expand (therefore termed centroblasts). B cells cycle between the dark and the light zone (where they are termed centrocytes). The dynamic cycle of the GC allows centrocytes that entered the light zone to be chosen based on the affinity of their BCRs to the antigen. Low-affinity B cells that are not presenting antigen on their BCRs will eventually become apoptotic and die. B cells that do present the antigen receive help from Tfh through CD40L and IL21 survival signals. The end-products of the GC reaction are (i) memory B cells, and (ii) long-lived plasma cells (LLPCs). GC memory B cells will enter the periphery and re-enter the GC upon BCR stimulation. LLPCs exit the GC and find a survival niche, typically the bone marrow.
